Pathway figure: Activation of autophagy in photoreceptor necroptosis after experimental retinal detachment
Paper: Activation of autophagy in photoreceptor necroptosis after experimental retinal detachment. Kai Dong, et al. Int J Ophthalmol. 2014;7(5):745-752. PMC4206874, F4

Caption: . The mechanism of up-regulation of RIP1 phosphorylation and LC-3II in z-VAD-FMK-induced photoreceptor necroptosis. When cells undergo tumor necrosis factor (TNF)-induced apoptosis, RIP1 phosphorylation is inactivated by caspase-8. Caspase inhibitor, z-VAD-FMK, can switch the death receptor induced apoptotic response to necroptosis by inhibition caspases-8 activation and up-regulation RIP1 phosphorylation. Then RIP1 phosphorylation can induce the activation of autophagy marker LC-3II by a currently unknown pathway.
